methyl pyruvate
Mus musculus, Comparative Toxicogenomics Database, MeSH C104813

Interactions in context:
- methyl pyruvate inhibits the reaction [AKT1 protein mutant form results in increased susceptibility to Glucose deficiency] (PMID 15806154)
- methyl pyruvate inhibits the reaction [Palmitates results in decreased expression of SLC2A4 mRNA] (PMID 21802492)
- methyl pyruvate inhibits the reaction [Palmitates results in decreased expression of SLC2A4 protein] (PMID 21802492)
